TUBB4A
Organism: Homo sapiens
Identifier: P04350
Protein name: Tubulin beta-4A chain

Regulation collected from pathway and interaction resources:
BMPR2 (Bone morphogenetic protein receptor type-2) acts on TUBB4A [HPRD, PhosphoPoint; PMID 15188402]
CHUK (Inhibitor of nuclear factor kappa-B kinase subunit alpha) acts on TUBB4A [PhosphoPoint, SPIKE; PMID 14743216]
IKBKB (Inhibitor of nuclear factor kappa-B kinase subunit beta) acts on TUBB4A [PhosphoPoint, SPIKE; PMID 14743216]
IKBKE (Inhibitor of nuclear factor kappa-B kinase subunit epsilon) acts on TUBB4A [PhosphoPoint, SPIKE; PMID 14743216]
MAP3K14 (Mitogen-activated protein kinase kinase kinase 14) acts on TUBB4A [PhosphoPoint, SPIKE; PMID 14743216]
MAP3K3 (Mitogen-activated protein kinase kinase kinase 3) acts on TUBB4A [PhosphoPoint, SPIKE; PMID 14743216]
MAP3K7 (Mitogen-activated protein kinase kinase kinase 7) acts on TUBB4A [PhosphoPoint, SPIKE; PMID 14743216]
NUMA1 (Nuclear mitotic apparatus protein 1) activates TUBB4A [SIGNOR; PMID 11956313]
RIPK1 (Receptor-interacting serine/threonine-protein kinase 1) acts on TUBB4A [PhosphoPoint, SPIKE; PMID 14743216]
RIPK2 (Receptor-interacting serine/threonine-protein kinase 2) acts on TUBB4A [PhosphoPoint, SPIKE; PMID 14743216]
RIPK3 (Receptor-interacting serine/threonine-protein kinase 3) acts on TUBB4A [PhosphoPoint, SPIKE; PMID 14743216]
TBK1 (Serine/threonine-protein kinase TBK1) acts on TUBB4A [PhosphoPoint, SPIKE; PMID 14743216]
Signalling regulators without a cited paper, each acts on TUBB4A: MAP3K8 [PhosphoPoint]
Signalling regulators without a cited paper, each inhibits TUBB4A: MAPT [KEGG]; VTN [Wang]
Small molecules without a cited paper, each acts on TUBB4A: 10629256, 11354606, 13342, 138911098, 148124, 249332, 36314, 5311, 5311497, 5978, 6445540, 9854073 [CancerDrugsDB]
Binding partners, no direction known: GJA1 [KEGG, Wang]; LRRK2 [IntAct, Lit-BM-17; PMID 24275654]; TJP1 [DOMINO, SPIKE; PMID 16944923, 17145710]; YWHAG [HPRD, Wang; PMID 15324660]

Intercellular roles and location: ecm, intracellular